Scheme of mechanisms by which chronic kidney disease (CKD) impairs muscle protein metabolism
Low Protein Diets and Plant-Based Low Protein Diets: Do They Meet Protein Requirements of Patients with Chronic Kidney Disease?. Daniela Verzola, et al. Nutrients. 2021 Jan;13(1):83. PMC7824653, F2

Scheme of mechanisms by which chronic kidney disease (CKD) impairs muscle protein metabolism. The inhibition of PI3-kinase/Akt pathway is associated with an inhibition of IGF-I and insulin actions on muscle protein synthesis and growth; in addition, downregulation of p-Akt increases protein degradation, by acting on atrogin-1, MuRF-1 and caspase-3. Overexpression of Myostatin by inflammation results in cachexia by increased protein degradation because of upregulation of atrogin-1 and MuRF-1. Inflammation upregulates nucleolar protein 66 (NO66), which suppresses both ribosomal DNA transcription and muscle protein synthesis via a demethylase mechanism.
